Organism: Yersinia pestis (strain Pestoides F)

Sub-pathway: S-adenosyl-L-methionine from L-methionine
Step 1 of 1: S-adenosylmethionine synthase, gene metK (YPDSF_0585), UniProt A4TI83, EC 2.5.1.6
  L-methionine + ATP + H2O = S-adenosyl-L-methionine + phosphate + diphosphate [RHEA:21080]
  Cofactors: Mg(2+), K(+)
  Location: Cytoplasm
  Evidence for the pathway: by sequence model

Pathway: S-adenosyl-L-methionine biosynthesis (amino-acid biosynthesis) in Yersinia pestis (strain Pestoides F).
